Pathway: protein glycosylation
Organism: Papio anubis (Olive baboon)

Class: Protein modification

Member: Dolichyldiphosphatase 1, gene DOLPP1, UniProt B0CM95, EC 3.6.1.43
  a di-trans,poly-cis-dolichyl diphosphate + H2O = a di-trans,poly-cis-dolichyl phosphate + phosphate + H(+) [RHEA:14385]
  Location: Endoplasmic reticulum membrane; Multi-pass membrane protein
Member: Exostosin-1, gene EXT1, UniProt A9X1C8, EC 2.4.1.225
  3-O-{alpha-D-GlcNAc-[(1->4)-beta-D-GlcA-(1->4)-alpha-D-GlcNAc](n)-(1->4)-beta-D-GlcA-(1->3)-beta-D-Gal-(1->3)-beta-D-Gal-(1->4)-beta-D-Xyl}-L-seryl-[protein] + UDP-alpha-D-glucuronate => 3-O-{[(1->4)-beta-D-GlcA-(1->4)-alpha-D-GlcNAc](n+1)-(1->4)-beta-D-GlcA-(1->3)-beta-D-Gal-(1->3)-beta-D-Gal-(1->4)-beta-D-Xyl}-L-seryl-[protein] + UDP + H(+) [RHEA:20908]
  Location: Golgi apparatus membrane; Single-pass type II membrane protein. Golgi apparatus, cis-Golgi network membrane; Single-pass type II membrane protein. Endoplasmic reticulum membrane; Single-pass type II membrane protein
  Evidence for the pathway: by similarity
